Mi2/NuRD complex

Organism: Homo sapiens

Subunits:
Chromodomain-helicase-DNA-binding protein 4 (CHD4, UniProt Q14839), EC 3.6.4.12. Component of the histone deacetylase NuRD complex which participates in the remodeling of chromatin by deacetylating histones.
Histone deacetylase 1 (HDAC1, UniProt Q13547), EC 3.5.1.98. Responsible for the deacetylation of lysine residues on the N-terminal part of the core histones (H2A, H2B, H3 and H4). Histone deacetylation gives a tag for epigenetic repression and plays an important role in transcriptional regulation, cell cycle progression and developmental events. Histone deacetylases act via the formation of large multiprotein complexes. Deacetylates SP proteins, SP1 and SP3, and regulates their function. Component of the BRG1-RB1-HDAC1 complex, which negatively regulates the CREST-mediated transcription in resting neurons. Upon calcium stimulation, HDAC1 is released from the complex and CREBBP is recruited, which facilitates transcriptional activation. Deacetylates TSHZ3 and regulates its transcriptional repressor activity. Deacetylates 'Lys-310' in RELA and thereby inhibits the transcriptional activity of NF-kappa-B. Deacetylates NR1D2 and abrogates the effect of KAT5-mediated relieving of NR1D2 transcription repression activity. Component of a RCOR/GFI/KDM1A/HDAC complex that suppresses, via histone deacetylase (HDAC) recruitment, a number of genes implicated in multilineage blood cell development. Involved in CIART-mediated transcriptional repression of the circadian transcriptional activator: CLOCK-ARNTL/BMAL1 heterodimer. Required for the transcriptional repression of circadian target genes, such as PER1, mediated by the large PER complex or CRY1 through histone deacetylation.
Histone deacetylase 2 (HDAC2, UniProt Q92769), EC 3.5.1.98. Forms transcriptional repressor complexes by associating with MAD, SIN3, YY1 and N-COR. Interacts in the late S-phase of DNA-replication with DNMT1 in the other transcriptional repressor complex composed of DNMT1, DMAP1, PCNA, CAF1. Deacetylates TSHZ3 and regulates its transcriptional repressor activity
Methyl-CpG-binding domain protein 3 (MBD3, UniProt O95983). Acts as transcriptional repressor and plays a role in gene silencing. Does not bind to DNA by itself (PubMed:12124384). Binds to DNA with a preference for sites containing methylated CpG dinucleotides (in vitro). Binds to a lesser degree DNA containing unmethylated CpG dinucleotides (PubMed:24307175). Recruits histone deacetylases and DNA methyltransferases.
Metastasis-associated protein MTA2 (MTA2, UniProt O94776). May be involved in the regulation of gene expression as repressor and activator. The repression might be related to covalent modification of histone proteins.
Histone-binding protein RBBP4 (RBBP4, UniProt Q09028). Core histone-binding subunit that may target chromatin assembly factors, chromatin remodeling factors and histone deacetylases to their histone substrates in a manner that is regulated by nucleosomal DNA. Component of several complexes which regulate chromatin metabolism. These include the chromatin assembly factor 1 (CAF-1) complex, which is required for chromatin assembly following DNA replication and DNA repair; the core histone deacetylase (HDAC) complex, which promotes histone deacetylation and consequent transcriptional repression; the nucleosome remodeling and histone deacetylase complex (the NuRD complex), which promotes transcriptional repression by histone deacetylation and nucleosome remodeling; the PRC2/EED-EZH2 complex, which promotes repression of homeotic genes during development; and the NURF (nucleosome remodeling factor) complex.
Histone-binding protein RBBP7 (RBBP7, UniProt Q16576). Core histone-binding subunit that may target chromatin remodeling factors, histone acetyltransferases and histone deacetylases to their histone substrates in a manner that is regulated by nucleosomal DNA. Component of several complexes which regulate chromatin metabolism. These include the type B histone acetyltransferase (HAT) complex, which is required for chromatin assembly following DNA replication; the core histone deacetylase (HDAC) complex, which promotes histone deacetylation and consequent transcriptional repression; the nucleosome remodeling and histone deacetylase complex (the NuRD complex), which promotes transcriptional repression by histone deacetylation and nucleosome remodeling; and the PRC2/EED-EZH2 complex, which promotes repression of homeotic genes during development; and the NURF (nucleosome remodeling factor) complex.